Reaction: 2-Hydroxy-6-oxonona-2,4-diene-1,9-dioate (MNXM1364442) + H(+) (MNXM1) = O2 (MNXM735438) + 3-(2,3-dihydroxyphenyl)propanoate (MNXM826)
Mass and charge balanced.
Compounds:
- 2-Hydroxy-6-oxonona-2,4-diene-1,9-dioate (MNXM1364442; seedM:cpd02731), C9H8O6, charge -2, SMILES O=C([O-])CCC(=O)CC=CC(=O)C(=O)[O-]
- H(+) (MNXM1; mnx:PROTON), H, charge 1, SMILES [H+]
- O2 (MNXM735438; chebi:15379), O2, charge 0, SMILES O=O
- 3-(2,3-dihydroxyphenyl)propanoate (MNXM826; chebi:46951), C9H9O4, charge -1, SMILES O=C([O-])CCC1=C(O)C(O)=CC=C1

The same reaction in each source database:
- ModelSEED: O2 + 2,3-Dihydroxyphenylpropanoate = H+ + 2-Hydroxy-6-oxonona-2,4-diene-1,9-dioate

Names: R04376; 2,3-dihydroxy-beta-phenylpropionate oxygenase; 2,3-dihydroxy-beta-phenylpropionic dioxygenase; 2,3-dihydroxypheylpropionate 1,2-dioxygenase; 3-(2,3-dihydroxyphenyl)propanoate:oxygen 1,2-oxidoreductase; 3-(2,3-dihydroxyphenyl)propanoate:oxygen 1,2-oxidoreductase (decyclizing); 3-carboxyethylcatechol 2,3-dioxygenase
EC numbers: 1.13.11.16 (3-carboxyethylcatechol 2,3-dioxygenase)
Source identifiers: ModelSEED rxn03038
MetaNetX MNXR197710
